SMAD7 (SMAD family member 7)
Signalling relations curated in SPIKE. Organism: Homo sapiens.

Member of: I-SMAD (family)
Upstream: SMURF1 inhibits (-) SMAD7 by ubiquitination [Ebisawa 2001, PMID 11278251]
Upstream: RNF111 inhibits (-) SMAD7 by ubiquitination [Koinuma 2003, PMID 14657019]
Upstream: ITCH inhibits (-) SMAD7 by ubiquitination [Lallemand 2005, PMID 15946939]
Interacts with: XRCC6 (Y2H) [PMID 15231748]; YAP1 [PMID 12118366]; MAPK14 [PMID 12589052]; EIF4ENIF1 (IP) [PMID 16713569]; PARD3 [PMID 12650946]; MYOD1 (Y2H) [PMID 15231748]; SOX7 (Y2H) [PMID 15231748]; CXXC5 (Y2H) [PMID 15231748]; SMURF2 [PMID 11163210, 15231748]; TTF2 (Y2H) [PMID 15231748]; SMURF1 [PMID 11278251]; COPS5 [PMID 12374795]; DVL1 [PMID 12650946]; EP300 [PMID 10887155]; MRTFB (Y2H) [PMID 15231748]; ITCH [PMID 15946939]; ERBIN [PMID 12650946]; STAMBPL1 [PMID 14728725]; MAP2K6 [PMID 12589052]; HEYL (Y2H) [PMID 15231748]; SOX13 (Y2H) [PMID 15231748]; PIAS1 (Y2H) [PMID 15231748]; ASH1L (Y2H) [PMID 15231748]; MAP3K7 [PMID 12589052]; SOX5 (Y2H) [PMID 15231748]
Interacts with: UCHL5 [PMID 17052192]; MBD1 (IP) [PMID 16713569]; AXIN1 [PMID 16601693]; TTF1 (Y2H) [PMID 15231748]; KDM2A (Y2H) [PMID 15231748]; TGFBR1 [PMID 9215638]; PIAS4 (Y2H) [PMID 15231748]; RNF111 [PMID 14657019]; MAP2K3 [PMID 12589052]; ZNF107 (Y2H) [PMID 15231748]; ZBTB11 (Y2H) [PMID 15231748]; NEDD4L [PMID 15496141]